EC 2.3.1.4, glucosamine-phosphate N-acetyltransferase (SABIO-RK enzyme)
Other names: acetyl-CoA:D-glucosamine-6-phosphate N-acetyltransferase; phosphoglucosamine transacetylase; phosphoglucosamine acetylase; glucosamine-6-phosphate acetylase; D-glucosamine-6-P N-acetyltransferase; aminodeoxyglucosephosphate acetyltransferase; glucosamine 6-phosphate acetylase; glucosamine 6-phosphate N-acetyltransferase; N-acetylglucosamine-6-phosphate synthase; phosphoglucosamine N-acetylase; glucosamine-6-phosphate N-acetyltransferase
Class: Transferases > Acyltransferases > Acyltransferases

Reactions measured:
- Acetyl-CoA + D-Glucosamine 6-phosphate <-> Coenzyme A + N-Acetyl-D-glucosamine 6-phosphate